Text mining of the figure suggests these Homo sapiens genes: SMAD2, NFKBIA, SMAD3, ESR1, IL18, SMAD5, SMAD1, SMAD4, SMAD6, SMAD7, TGFB1, TGFBR1, TGFBR2, TGFBR3, TNF, SMAD9, TAM

Caption: Schematic representation of the TGF-ß/Smad signalling pathway and the possible targets of tamoxifen (TAM) and rBMP7 to prevent PF development. TGF-ß1 binds to the transmembrane serine/threonine kinase cell surface receptor, initiating downstream signal transduction pathways by Smad2 and Smad3 (Smad2/3). phosphorylation. Phosphorylated Smad2/3 forms heteromeric complexes with Smad4, which translocate to the nucleus to regulate the transcription of specific fibrogenic genes, and of Smad7, an intracellular antagonist of TGFβ/Smad signaling. Smad7 interacts with TGF-ß type I receptors, thereby causing receptor ubiquitination and degradation and inhibiting Smad2/3 phosphorylation. Therefore, phosphorylated Smad2/3 interaction with Smad4 is inhibited, providing a negative autoregulation of TGF-ß/Smad signaling. TAM binds to ER-α, which interacts with Smad3, preventing Smad3 phosphorylation. Blocking Smad3 phosphorylation halts downstream TGF-ß signaling and profibrotic factors synthesis. On the other hand, TAM directly increases Smad7 expression, contributing to the negative regulation of TGF-ß signaling. rBMP7 binds to BMP receptors, promoting phosphorylation of Smad1/5/8, which form complexes with Smad4 and translocate to the nucleus to regulate the expression of specific genes. BMP7 inhibits Smad3 DNA binding and induces Smad7 expression to exert negative regulation of TGF-ß pathway. TNF-α and other proinflammatory cytokines bind to their specific cell surface receptors and promote IκBα phosphorylation, which releases both p50/p65 NFκB subunits into the cytoplasm. Phosphorylated IκBα is degraded, and the NF-KB pathway is activated, with subsequent phosphorylation of the p65 subunit, which permits translocation of the subunit to the nucleus to regulate the expression of proinflammatory genes. Smad7 can block TNF-α and other proinflammatory cytokines signaling pathways by up-regulating IκB-α, expression, thereby exerting anti-inflammatory effects
Paper: Tamoxifen and bone morphogenic protein-7 modulate fibrosis and inflammation in the peritoneal fibrosis model developed in uremic rats. Filipe M. O. Silva, et al. Mol Med. 2019;25:41. PMC6712623, Fig. 13
Pathway figure: The TGF-ß/Smad signalling pathway and the possible targets of tamoxifen (TAM) and rBMP7 to prevent PF development
